Dronabinol
Caenorhabditis elegans, Comparative Toxicogenomics Database, MeSH D013759

Effects on cell and tissue processes:
- Dronabinol promotes the reaction [Chlorpyrifos inhibits the reaction [1-nonanol affects olfactory behavior]] (PMID 39836634)
- Dronabinol promotes the reaction [Chlorpyrifos inhibits the reaction [1-nonanol affects response to odorant]] (PMID 39836634)
